MNXR166133: phosphatidylcholine--sterol O-acyltransferase

Reaction: a 1-acyl-sn-glycero-3-phosphocholine (MNXM1108002) + a sterol ester (MNXM738601) = a 1,2-diacyl-sn-glycero-3-phosphocholine (MNXM1364390) + a sterol (MNXM740643)
Not balanced or not checked.
Compounds:
- a 1-acyl-sn-glycero-3-phosphocholine (MNXM1108002; chebi:58168), C9H19NO7P*, charge 0, SMILES [*]C(=O)OC[C@@H](O)COP(=O)([O-])OCC[N+](C)(C)C
- a sterol ester (MNXM738601; chebi:35915), C20H30O2*2, charge 0, SMILES [*]C(=O)OC1CCC2(C)C(CCC3C4CCC([*])C4(C)CCC32)C1
- a 1,2-diacyl-sn-glycero-3-phosphocholine (MNXM1364390; chebi:57643), C10H18NO8P*2, charge 0, SMILES [*]C(=O)OC[C@H](COP(=O)([O-])OCC[N+](C)(C)C)OC([*])=O
- a sterol (MNXM740643; chebi:15889), C19H31O*, charge 0, SMILES [*]C1CCC2C3CCC4CC(O)CCC4(C)C3CCC12C
EC numbers: 2.3.1.43 (phosphatidylcholine--sterol O-acyltransferase)

The same reaction in each source database:
- Rhea 21204: a sterol + a 1,2-diacyl-sn-glycero-3-phosphocholine = a sterol ester + a 1-acyl-sn-glycero-3-phosphocholine
